PDLIM5: pathway-derived functional interactions
Reactome functional interaction network. Organism: Homo sapiens.

PDLIM5 is functionally linked, without direction, to [same complex, shared input] DLG2, DLG3, DLG4, GRIN1, GRIN2A, GRIN2B, GRIN2C, GRIN2D, SIPA1L1.